Relations of Homo sapiens CCDC166 in Comparative Toxicogenomics Database, through Pathway Commons

CCDC166 is affected by benzo[a]pyrene [PMID 27901495]; bis(2-ethylhexyl) phthalate [PMID 31163220]; perfluorohexanesulfonic acid [PMID 25812627]; perfluorooctanoic acid [PMID 25812627]; valproic acid [PMID 29154799].